Pathway figure: Canonical Wnt pathway
Paper: Interplay of Cadherin-Mediated Cell Adhesion and Canonical Wnt Signaling. Julian Heuberger, et al. Cold Spring Harb Perspect Biol. 2010 Feb;2(2):a002915. PMC2828280, F2
Text mining of the figure suggests these Homo sapiens genes: LAP, LRP6, LRP5, CTNNB1, APC, BCL9, MMP3, MMP7, ADAM10, TIAM1, CCND1

Caption: Canonical Wnt pathway. (A) In the absence of a Wnt ligand, β-catenin is sequentially phosphorylated in the destruction complex of axin and APC by the kinases CK1α and GSK3β, which results in ubiquitination by β-TRCP and, finally, in the degradation of β-catenin in the proteasom. (B) In the presence of a Wnt ligand, a Fzd/LRP5/6 complex is formed and is bound by Dishevelled, leading to the phosphorylation of the LRP5/6 receptor by GSK3β, CK1γ and other kinases. Phosphorylated LRP5/6 recruits axin to the plasma membrane, which leads to decay of the destruction complex, inhibited phosphorylation, and degradation of β-catenin. Stabilized β-catenin is then translocated to the nucleus, a process that can involve BCl9-2. β-Catenin interacts with TCF/LEF, and the recruitment of cofactors like BCL9, Pygopus, or CBP as well as the replacement of Groucho leads to the activation of target genes.
